ppdD-hofBC
Escherichia coli K-12 MG1655, RegulonDB 14.5

Location: 114522-117549, reverse strand
Promoter sequences: the transcription start is the capital letter

Genes in order:
1. ppdD (b0108): prepilin-type N-terminal cleavage/methylation domain-containing protein PpdD
2. hofB (b0107): T2SSE family protein
3. hofC (b0106): inner membrane protein HofC

Transcription units:
- ppdD, hofB, hofC, from promoter ppdDp (sigma70), start -156 from ppdD, sequence tgcgttttcgctaatagttgacagatttatccgctccatcgcgggcggataatctcccctTccccaactttcttcgtaacg; activated by CRP-cyclic-AMP. Weak evidence.
